Curated chemical-gene interactions, Comparative Toxicogenomics Database (part 21 of 22)
Organism: Rattus norvegicus

- diosmetin inhibits the reaction [[the compound deficiency co-treated with Glucose deficiency] results in increased positive regulation of reactive oxygen species biosynthetic process], in PC12 Cells (PMID 35191607)
- ginsenoside Rg1 inhibits the reaction [the compound deficiency results in increased positive regulation of reactive oxygen species biosynthetic process], in Myocytes, Cardiac, Cell Line (PMID 26593335)
- HMOX1 protein promotes the reaction [diallyl trisulfide inhibits the reaction [[the compound deficiency co-treated with Glucose deficiency] results in increased positive regulation of reactive oxygen species biosynthetic process]], in Neural Stem Cells, Cell Line, Tumor (PMID 25896937)
- KEAP1 protein inhibits the reaction [diosmetin inhibits the reaction [[the compound deficiency co-treated with Glucose deficiency] results in increased positive regulation of reactive oxygen species biosynthetic process]], in PC12 Cells (PMID 35191607)
- MIR135A2 mRNA inhibits the reaction [[the compound deficiency co-treated with Glucose deficiency] results in increased positive regulation of reactive oxygen species biosynthetic process], in Cerebral Cortex, Neurons, Cells, Cultured (PMID 29719095)
- MIR30C1 mRNA inhibits the reaction [[[the compound deficiency co-treated with Blood Glucose deficiency] co-treated with [the compound co-treated with Blood Glucose]] results in increased positive regulation of reactive oxygen species biosynthetic process], in Myocardium (PMID 34217758)
- MIR30C1 mRNA inhibits the reaction [[the compound deficiency co-treated with the compound] results in increased positive regulation of reactive oxygen species biosynthetic process], in Myocytes, Cardiac (PMID 34217758)
- MK 2206 promotes the reaction [PHLDA3 protein promotes the reaction [[the compound deficiency co-treated with the compound] results in increased positive regulation of reactive oxygen species biosynthetic process]], in Myocytes, Cardiac (PMID 34351043)
- NFE2L2 protein promotes the reaction [diallyl trisulfide inhibits the reaction [[the compound deficiency co-treated with Glucose deficiency] results in increased positive regulation of reactive oxygen species biosynthetic process]], in Neural Stem Cells, Cell Line, Tumor (PMID 25896937)
- NFE2L2 protein promotes the reaction [diosmetin inhibits the reaction [[the compound deficiency co-treated with Glucose deficiency] results in increased positive regulation of reactive oxygen species biosynthetic process]], in PC12 Cells (PMID 35191607)
- N-(oxo-5,6-dihydrophenanthridin-2-yl)-N,N-dimethylacetamide hydrochloride inhibits the reaction [the compound deficiency results in increased positive regulation of reactive oxygen species biosynthetic process], in Myoblasts, Cardiac, Cell Line (PMID 17131054)
- [[the compound deficiency co-treated with Blood Glucose deficiency] co-treated with [the compound co-treated with Blood Glucose]] results in increased positive regulation of reactive oxygen species biosynthetic process, in Myocardium (PMID 34217758, 34351043)
- [the compound deficiency co-treated with Blood Glucose deficiency] results in increased positive regulation of reactive oxygen species biosynthetic process, in Liver (PMID 24898700)
- [the compound deficiency co-treated with Blood Glucose deficiency] results in increased positive regulation of reactive oxygen species biosynthetic process, in Myocytes, Cardiac (PMID 30611788)
- [the compound deficiency co-treated with Blood Glucose deficiency] results in increased positive regulation of reactive oxygen species biosynthetic process, in Brain (PMID 35191607)
- [the compound deficiency co-treated with Glucose deficiency] results in increased positive regulation of reactive oxygen species biosynthetic process, in Neural Stem Cells, Cell Line, Tumor (PMID 25896937)
- [the compound deficiency co-treated with Glucose deficiency] results in increased positive regulation of reactive oxygen species biosynthetic process, in Myocytes, Cardiac, Cell Line (PMID 29702141)
- [the compound deficiency co-treated with Glucose deficiency] results in increased positive regulation of reactive oxygen species biosynthetic process, in Heart Ventricles, Myocardium (PMID 29702141)
- [the compound deficiency co-treated with Glucose deficiency] results in increased positive regulation of reactive oxygen species biosynthetic process, in Cerebral Cortex, Neurons, Cells, Cultured (PMID 29719095)
- [the compound deficiency co-treated with Glucose deficiency] results in increased positive regulation of reactive oxygen species biosynthetic process, in Hippocampus, Neurons, Cells, Cultured (PMID 31935362)
- [the compound deficiency co-treated with Glucose deficiency] results in increased positive regulation of reactive oxygen species biosynthetic process, in PC12 Cells (PMID 35191607)
- [the compound deficiency co-treated with the compound] results in increased positive regulation of reactive oxygen species biosynthetic process, in Myocardium, Mitochondria (PMID 34358556)
- [the compound deficiency co-treated with the compound] results in increased positive regulation of reactive oxygen species biosynthetic process, in Myocardium, Cytosol (PMID 34358556)
- [the compound deficiency co-treated with the compound] results in increased positive regulation of reactive oxygen species biosynthetic process, in Myocytes, Cardiac (PMID 34217758, 34351043)
- the compound deficiency results in increased positive regulation of reactive oxygen species biosynthetic process, in PC12 Cells (PMID 28751209)
- the compound deficiency results in increased positive regulation of reactive oxygen species biosynthetic process, in Myocytes, Cardiac, Cell Line (PMID 26593335)
- the compound deficiency results in increased positive regulation of reactive oxygen species biosynthetic process, in Myoblasts, Cardiac, Cell Line (PMID 17131054, 29139225)
- [the compound deficiency results in increased positive regulation of reactive oxygen species biosynthetic process] which results in increased abundance of Reactive the compound Species, in Myoblasts, Cardiac, Cell Line (PMID 28983604)
- PHLDA3 protein promotes the reaction [[[the compound deficiency co-treated with Blood Glucose deficiency] co-treated with [the compound co-treated with Blood Glucose]] results in increased positive regulation of reactive oxygen species biosynthetic process], in Myocardium (PMID 34351043)
- PHLDA3 protein promotes the reaction [[the compound deficiency co-treated with the compound] results in increased positive regulation of reactive oxygen species biosynthetic process], in Myocytes, Cardiac (PMID 34351043)
- PIK3R1 protein promotes the reaction [diallyl trisulfide inhibits the reaction [[the compound deficiency co-treated with Glucose deficiency] results in increased positive regulation of reactive oxygen species biosynthetic process]], in Neural Stem Cells, Cell Line, Tumor (PMID 25896937)
- PRKACA protein promotes the reaction [the compound deficiency results in increased positive regulation of reactive oxygen species biosynthetic process], in PC12 Cells (PMID 28751209)
- Rosiglitazone inhibits the reaction [[the compound deficiency co-treated with Blood Glucose deficiency] results in increased positive regulation of reactive oxygen species biosynthetic process], in Liver (PMID 24898700)
- sanggenone C inhibits the reaction [[the compound deficiency results in increased positive regulation of reactive oxygen species biosynthetic process] which results in increased abundance of Reactive the compound Species], in Myoblasts, Cardiac, Cell Line (PMID 28983604)
- sappanone A inhibits the reaction [[the compound deficiency co-treated with the compound] results in increased positive regulation of reactive oxygen species biosynthetic process], in Myocardium, Mitochondria (PMID 34358556)
- sappanone A inhibits the reaction [[the compound deficiency co-treated with the compound] results in increased positive regulation of reactive oxygen species biosynthetic process], in Myocardium, Cytosol (PMID 34358556)
- Streptozocin promotes the reaction [[the compound deficiency co-treated with Blood Glucose deficiency] results in increased positive regulation of reactive oxygen species biosynthetic process], in Myocytes, Cardiac (PMID 30611788)
- Tea inhibits the reaction [the compound deficiency results in increased positive regulation of reactive oxygen species biosynthetic process], in Myoblasts, Cardiac, Cell Line (PMID 29139225)
- [Thiazoles analog binds to indoline analog] promotes the reaction [PHLDA3 protein promotes the reaction [[the compound deficiency co-treated with the compound] results in increased positive regulation of reactive oxygen species biosynthetic process]], in Myocytes, Cardiac (PMID 34351043)
- trigonelline inhibits the reaction [[the compound deficiency co-treated with Glucose deficiency] results in increased positive regulation of reactive oxygen species biosynthetic process], in Hippocampus, Neurons, Cells, Cultured (PMID 31935362)
- N-(oxo-5,6-dihydrophenanthridin-2-yl)-N,N-dimethylacetamide hydrochloride inhibits the reaction [[the compound deficiency co-treated with Blood Glucose deficiency] results in increased positive regulation of reactive oxygen species metabolic process], in Lung (PMID 25221900)
- N-(oxo-5,6-dihydrophenanthridin-2-yl)-N,N-dimethylacetamide hydrochloride inhibits the reaction [[[the compound deficiency co-treated with Blood Glucose deficiency] results in increased positive regulation of reactive oxygen species metabolic process] which results in increased abundance of Reactive the compound Species analog], in Lung (PMID 25221900)
- [the compound deficiency co-treated with Blood Glucose deficiency] results in increased positive regulation of reactive oxygen species metabolic process, in Lung (PMID 25221900)
- [[the compound deficiency co-treated with Blood Glucose deficiency] results in increased positive regulation of reactive oxygen species metabolic process] which results in increased abundance of Reactive the compound Species analog, in Lung (PMID 25221900)
- [the compound deficiency co-treated with Blood Glucose deficiency] results in increased positive regulation of release of cytochrome c from mitochondria, in Mitochondria, Liver (PMID 24058562)
- [the compound deficiency co-treated with Glucose deficiency] results in increased positive regulation of release of cytochrome c from mitochondria, in Cerebral Cortex, Neurons, Cells, Cultured (PMID 16135072)
- the compound deficiency results in increased positive regulation of release of cytochrome c from mitochondria, in Myoblasts, Cardiac, Cell Line (PMID 29139225)
- the compound deficiency results in increased positive regulation of release of cytochrome c from mitochondria, in Myoblasts, Cardiac, Cell Line, Mitochondria (PMID 17131054)
- sodium bisulfide inhibits the reaction [[the compound deficiency co-treated with Blood Glucose deficiency] results in increased positive regulation of release of cytochrome c from mitochondria], in Mitochondria, Liver (PMID 24058562)
- Tea inhibits the reaction [the compound deficiency results in increased positive regulation of release of cytochrome c from mitochondria], in Myoblasts, Cardiac, Cell Line (PMID 29139225)
- [the compound deficiency co-treated with Blood Glucose deficiency] results in increased positive regulation of release of sequestered calcium ion into cytosol, in Mitochondria, Liver (PMID 24058562)
- sodium bisulfide inhibits the reaction [[the compound deficiency co-treated with Blood Glucose deficiency] results in increased positive regulation of release of sequestered calcium ion into cytosol], in Mitochondria, Liver (PMID 24058562)
- bisphenol A diglycidyl ether inhibits the reaction [estradiol 3-benzoate inhibits the reaction [[the compound deficiency co-treated with Blood Glucose deficiency] results in increased positive regulation of renal sodium excretion]], in Urine (PMID 27363640)
- estradiol 3-benzoate inhibits the reaction [[the compound deficiency co-treated with Blood Glucose deficiency] results in increased positive regulation of renal sodium excretion], in Urine (PMID 27363640)
- [the compound deficiency co-treated with Blood Glucose deficiency] results in increased positive regulation of renal sodium excretion, in Urine (PMID 27363640)
- [the compound deficiency co-treated with Glucose deficiency] results in increased positive regulation of response to drug, in Myocytes, Cardiac, Cell Line (PMID 29122578)
- [the compound deficiency co-treated with Glucose deficiency] results in increased positive regulation of response to drug, in Heart Ventricles, Myocytes, Cardiac, Cells, Cultured (PMID 29122578)
- [[the compound deficiency co-treated with Glucose deficiency] results in increased positive regulation of response to drug] which results in increased susceptibility to Carvedilol, in Myocytes, Cardiac, Cell Line (PMID 29122578)
- [[the compound deficiency co-treated with Glucose deficiency] results in increased positive regulation of response to drug] which results in increased susceptibility to Carvedilol, in Heart Ventricles, Myocytes, Cardiac, Cells, Cultured (PMID 29122578)
- the compound deficiency results in decreased positive regulation of sequestering of calcium ion, in Myocytes, Cardiac, Cells, Cultured (PMID 25937560)
- Trimetazidine inhibits the reaction [the compound deficiency results in decreased positive regulation of sequestering of calcium ion], in Myocytes, Cardiac, Cells, Cultured (PMID 25937560)
- epigallocatechin gallate inhibits the reaction [the compound deficiency results in increased positive regulation of smooth muscle cell proliferation], in Pulmonary Artery, Muscle, Smooth, Vascular, Myocytes, Smooth Muscle (PMID 28478070)
- MFN2 protein promotes the reaction [epigallocatechin gallate inhibits the reaction [the compound deficiency results in increased positive regulation of smooth muscle cell proliferation]], in Pulmonary Artery, Muscle, Smooth, Vascular, Myocytes, Smooth Muscle, Cells, Cultured (PMID 28478070)
- the compound deficiency results in increased positive regulation of smooth muscle cell proliferation, in Pulmonary Artery, Muscle, Smooth, Vascular, Myocytes, Smooth Muscle (PMID 28478070)
- bisphenol A diglycidyl ether inhibits the reaction [estradiol 3-benzoate inhibits the reaction [[the compound deficiency co-treated with Blood Glucose deficiency] results in increased positive regulation of superoxide anion generation]], in Kidney (PMID 27363640)
- estradiol 3-benzoate inhibits the reaction [[the compound deficiency co-treated with Blood Glucose deficiency] results in increased positive regulation of superoxide anion generation], in Kidney (PMID 27363640)
- notoginsenoside R1 inhibits the reaction [[the compound co-treated with [the compound deficiency co-treated with Glucose deficiency]] results in increased positive regulation of superoxide anion generation], in Cerebral Cortex, Neurons, Cells, Cultured, Mitochondria (PMID 24720662)
- [the compound co-treated with [the compound deficiency co-treated with Glucose deficiency]] results in increased positive regulation of superoxide anion generation, in Cerebral Cortex, Neurons, Cells, Cultured, Mitochondria (PMID 24720662)
- [the compound deficiency co-treated with Blood Glucose deficiency] results in increased positive regulation of superoxide anion generation, in Kidney (PMID 27363640)
- [the compound deficiency co-treated with Glucose deficiency] results in increased positive regulation of superoxide anion generation, in Penis (PMID 23758074)
- Quercetin inhibits the reaction [[the compound deficiency co-treated with Glucose deficiency] results in increased positive regulation of superoxide anion generation], in Penis (PMID 23758074)
- [Blood Glucose deficiency co-treated with the compound deficiency] results in decreased positive regulation of superoxide dismutase activity, in Kidney (PMID 25322861)
- [Blood Glucose deficiency co-treated with the compound deficiency] results in increased positive regulation of superoxide dismutase activity, in Ileum (PMID 29427784)
- [the compound deficiency co-treated with Glucose deficiency] results in decreased positive regulation of superoxide dismutase activity, in Penis (PMID 23758074)
- the compound inhibits the reaction [coenzyme Q10 results in increased positive regulation of superoxide dismutase activity], in Liver (PMID 35212449)
- the compound results in increased positive regulation of superoxide dismutase activity, in Liver (PMID 35212449)
- Quercetin inhibits the reaction [[the compound deficiency co-treated with Glucose deficiency] results in decreased positive regulation of superoxide dismutase activity], in Penis (PMID 23758074)
- Resveratrol inhibits the reaction [[Blood Glucose deficiency co-treated with the compound deficiency] results in increased positive regulation of superoxide dismutase activity], in Ileum (PMID 29427784)
- the compound deficiency promotes the reaction [Acetylcholine inhibits the reaction [Phenylephrine results in increased positive regulation of vascular associated smooth muscle contraction]], in Aorta (PMID 28985491)
- the compound deficiency promotes the reaction [EDN1 protein results in increased positive regulation of vascular associated smooth muscle contraction], in Aorta (PMID 28985491)
- tanshinone inhibits the reaction [the compound deficiency promotes the reaction [Acetylcholine inhibits the reaction [Phenylephrine results in increased positive regulation of vascular associated smooth muscle contraction]]], in Aorta (PMID 28985491)
- tanshinone inhibits the reaction [the compound deficiency promotes the reaction [EDN1 protein results in increased positive regulation of vascular associated smooth muscle contraction]], in Aorta (PMID 28985491)
- [Blood Glucose deficiency co-treated with the compound deficiency] results in increased positive regulation of vascular permeability, in Pia Mater, Microvessels (PMID 22557973)
- chelerythrine inhibits the reaction [Quercetin inhibits the reaction [[Blood Glucose deficiency co-treated with the compound deficiency] results in increased positive regulation of vascular permeability]], in Pia Mater, Microvessels (PMID 22557973)
- Glyburide inhibits the reaction [Quercetin inhibits the reaction [[Blood Glucose deficiency co-treated with the compound deficiency] results in increased positive regulation of vascular permeability]], in Pia Mater, Microvessels (PMID 22557973)
- the compound deficiency results in increased positive regulation of vascular permeability, in Submandibular Gland (PMID 25268557)
- Quercetin inhibits the reaction [[Blood Glucose deficiency co-treated with the compound deficiency] results in increased positive regulation of vascular permeability], in Pia Mater, Microvessels (PMID 22557973)
- tyrphostin 47 inhibits the reaction [Quercetin inhibits the reaction [[Blood Glucose deficiency co-treated with the compound deficiency] results in increased positive regulation of vascular permeability]], in Pia Mater, Microvessels (PMID 22557973)
- [Amino Acids, Peptides, and Proteins co-treated with zinc protoporphyrin co-treated with the compound deficiency] affects the reaction [Phenylephrine affects positive regulation of vasoconstriction], in Aorta, Thoracic (PMID 9756530)
- [Blood Glucose deficiency co-treated with the compound deficiency] results in increased positive regulation of vasoconstriction, in Pia Mater, Microvessels (PMID 22557973)
- chelerythrine inhibits the reaction [Quercetin inhibits the reaction [[Blood Glucose deficiency co-treated with the compound deficiency] results in increased positive regulation of vasoconstriction]], in Pia Mater, Microvessels (PMID 22557973)
- Glyburide inhibits the reaction [Quercetin inhibits the reaction [[Blood Glucose deficiency co-treated with the compound deficiency] results in increased positive regulation of vasoconstriction]], in Pia Mater, Microvessels (PMID 22557973)
- [notoginsenoside R1 co-treated with U 0126] inhibits the reaction [[the compound deficiency co-treated with Carbon Dioxide] results in increased positive regulation of vasoconstriction], in Pulmonary Artery (PMID 25004876)
- notoginsenoside R1 inhibits the reaction [[the compound deficiency co-treated with Carbon Dioxide] results in increased positive regulation of vasoconstriction], in Pulmonary Artery (PMID 25004876)
- [the compound deficiency co-treated with Carbon Dioxide] results in increased positive regulation of vasoconstriction, in Pulmonary Artery (PMID 25004876)
- [the compound deficiency co-treated with Glucose deficiency] inhibits the reaction [Phenylephrine results in increased positive regulation of vasoconstriction], in Penis (PMID 23758074)
- the compound deficiency inhibits the reaction [Amino Acids, Peptides, and Proteins promotes the reaction [Phenylephrine affects positive regulation of vasoconstriction]], in Aorta, Thoracic (PMID 9756530)
- the compound deficiency inhibits the reaction [Phenylephrine affects positive regulation of vasoconstriction], in Aorta, Thoracic (PMID 9756530)
- Quercetin inhibits the reaction [[Blood Glucose deficiency co-treated with the compound deficiency] results in increased positive regulation of vasoconstriction], in Pia Mater, Microvessels (PMID 22557973)
- Quercetin inhibits the reaction [[the compound deficiency co-treated with Glucose deficiency] inhibits the reaction [Phenylephrine results in increased positive regulation of vasoconstriction]], in Penis (PMID 23758074)
- tyrphostin 47 inhibits the reaction [Quercetin inhibits the reaction [[Blood Glucose deficiency co-treated with the compound deficiency] results in increased positive regulation of vasoconstriction]], in Pia Mater, Microvessels (PMID 22557973)
- bisphenol A diglycidyl ether inhibits the reaction [estradiol 3-benzoate inhibits the reaction [[the compound deficiency co-treated with Blood Glucose deficiency] results in decreased potassium ion homeostasis]], in Serum (PMID 27363640)
- bisphenol A diglycidyl ether inhibits the reaction [estradiol 3-benzoate inhibits the reaction [[[the compound deficiency co-treated with Blood Glucose deficiency] results in decreased potassium ion homeostasis] which results in increased abundance of Potassium]], in Serum (PMID 27363640)
- estradiol 3-benzoate inhibits the reaction [[the compound deficiency co-treated with Blood Glucose deficiency] results in decreased potassium ion homeostasis], in Serum (PMID 27363640)
- estradiol 3-benzoate inhibits the reaction [[[the compound deficiency co-treated with Blood Glucose deficiency] results in decreased potassium ion homeostasis] which results in increased abundance of Potassium], in Serum (PMID 27363640)
- [the compound deficiency co-treated with Blood Glucose deficiency] results in decreased potassium ion homeostasis, in Serum (PMID 27363640)
- [[the compound deficiency co-treated with Blood Glucose deficiency] results in decreased potassium ion homeostasis] which results in increased abundance of Potassium, in Serum (PMID 27363640)
- dorsomorphin inhibits the reaction [sappanone A inhibits the reaction [[the compound deficiency co-treated with the compound] results in decreased protein lipidation involved in autophagosome assembly]], in Myocardium (PMID 34358556)
- [the compound deficiency co-treated with the compound] results in decreased protein lipidation involved in autophagosome assembly, in Myocardium (PMID 34358556)
- sappanone A inhibits the reaction [[the compound deficiency co-treated with the compound] results in decreased protein lipidation involved in autophagosome assembly], in Myocardium (PMID 34358556)
- [Nitrites co-treated with the compound deficiency] results in increased protein modification process, in Aorta, Myocytes, Smooth Muscle, Cells, Cultured (PMID 22892143)
- the compound promotes the reaction [Flutamide results in increased protein modification process], in Liver, Microsomes (PMID 8386241)
- [necrostatin-1 affects the susceptibility to [the compound deficiency co-treated with Blood Glucose deficiency]] which results in decreased protein oxidation, in Intestinal Mucosa (PMID 29605020)
- [[necrostatin-1 affects the susceptibility to [the compound deficiency co-treated with Blood Glucose deficiency]] which results in decreased protein oxidation] which results in decreased abundance of 3-nitrotyrosine, in Intestinal Mucosa (PMID 29605020)
- notoginsenoside R1 inhibits the reaction [[the compound co-treated with [the compound deficiency co-treated with Glucose deficiency]] results in increased protein oxidation], in Cerebral Cortex, Neurons (PMID 24720662)
- [N-(oxo-5,6-dihydrophenanthridin-2-yl)-N,N-dimethylacetamide hydrochloride affects the susceptibility to [the compound deficiency co-treated with Blood Glucose deficiency]] which results in decreased protein oxidation, in Intestinal Mucosa (PMID 29605020)
- [[N-(oxo-5,6-dihydrophenanthridin-2-yl)-N,N-dimethylacetamide hydrochloride affects the susceptibility to [the compound deficiency co-treated with Blood Glucose deficiency]] which results in decreased protein oxidation] which results in decreased abundance of 3-nitrotyrosine, in Intestinal Mucosa (PMID 29605020)
- N-(oxo-5,6-dihydrophenanthridin-2-yl)-N,N-dimethylacetamide hydrochloride inhibits the reaction [the compound deficiency results in increased protein oxidation], in Myoblasts, Cardiac, Cell Line (PMID 17131054)
- [the compound co-treated with [the compound deficiency co-treated with Glucose deficiency]] results in increased protein oxidation, in Cerebral Cortex, Neurons (PMID 24720662)
- [the compound deficiency co-treated with Blood Glucose deficiency] results in increased protein oxidation, in Kidney (PMID 25214260)
- the compound deficiency results in increased protein oxidation, in Myoblasts, Cardiac, Cell Line (PMID 17131054)
- RSVA314 inhibits the reaction [[the compound deficiency co-treated with Blood Glucose deficiency] results in increased protein oxidation], in Kidney (PMID 25214260)
- RSVA405 inhibits the reaction [[the compound deficiency co-treated with Blood Glucose deficiency] results in increased protein oxidation], in Kidney (PMID 25214260)
- N-(oxo-5,6-dihydrophenanthridin-2-yl)-N,N-dimethylacetamide hydrochloride inhibits the reaction [the compound deficiency results in increased protein poly-ADP-ribosylation], in Myoblasts, Cardiac, Cell Line (PMID 17131054)
- [the compound deficiency co-treated with Blood Glucose deficiency] results in increased protein poly-ADP-ribosylation, in Intestinal Mucosa (PMID 29605020)
- the compound deficiency results in increased protein poly-ADP-ribosylation, in Myoblasts, Cardiac, Cell Line (PMID 17131054)
- Carbonyl Cyanide p-Trifluoromethoxyphenylhydrazone inhibits the reaction [the compound deficiency results in increased reactive oxygen species biosynthetic process], in Astrocytes, Mitochondria, Cells, Cultured (PMID 26203141)
- mitoquinone inhibits the reaction [the compound deficiency results in increased reactive oxygen species biosynthetic process], in Astrocytes, Mitochondria, Cells, Cultured (PMID 26203141)
- the compound deficiency results in increased reactive oxygen species biosynthetic process, in Astrocytes, Mitochondria, Cells, Cultured (PMID 26203141)
- the compound deficiency results in increased reactive oxygen species biosynthetic process, in Myocytes, Cardiac, Cell Line (PMID 31629700)
- saxagliptin inhibits the reaction [the compound deficiency results in increased reactive oxygen species biosynthetic process], in Myocytes, Cardiac, Cell Line (PMID 31629700)
- naringin inhibits the reaction [[the compound deficiency co-treated with the compound] results in increased reactive oxygen species metabolic process], in Heart, Myoblasts, Cell Line (PMID 25773745)
- NFE2L2 mutant form inhibits the reaction [naringin inhibits the reaction [[the compound deficiency co-treated with the compound] results in increased reactive oxygen species metabolic process]], in Heart, Myoblasts, Cell Line (PMID 25773745)
- NFE2L2 mutant form promotes the reaction [[the compound deficiency co-treated with the compound] results in increased reactive oxygen species metabolic process], in Heart, Myoblasts, Cell Line (PMID 25773745)
- the compound deficiency affects reactive oxygen species metabolic process, in Pulmonary Artery (PMID 34478853)
- [the compound deficiency affects reactive oxygen species metabolic process] which results in increased abundance of Reactive the compound Species, in Pulmonary Artery (PMID 34478853)
- [the compound deficiency co-treated with Glucose deficiency co-treated with the compound] results in increased reactive oxygen species metabolic process, in PC12 Cells (PMID 23421680)
- [the compound deficiency co-treated with the compound] results in increased reactive oxygen species metabolic process, in Heart, Myoblasts, Cell Line (PMID 25773745)
- Resveratrol inhibits the reaction [[the compound deficiency co-treated with Glucose deficiency co-treated with the compound] results in increased reactive oxygen species metabolic process], in PC12 Cells (PMID 23421680)
- 15-Hydroxy-11 alpha,9 alpha-(epoxymethano)prosta-5,13-dienoic Acid inhibits the reaction [notoginsenoside R1 inhibits the reaction [[the compound co-treated with [the compound deficiency co-treated with Glucose deficiency]] results in decreased regulation of actin cytoskeleton organization]], in Myocytes, Cardiac, Cell Line (PMID 25305180)

Compound: Oxygen (MeSH D010100)
